EC 1.2.1.24: succinate-semialdehyde dehydrogenase (NAD+) (BRENDA) (part 4 of 4)
Reaction: succinate semialdehyde + NAD+ + H2O = succinate + NADH + 2 H+

Subunits:
- 4-aminobutyrate aminotransferase and succinate semialdehyde dehydrogenase form a stable enzymatic complex under in vivo conditions; Sus scrofa [Hearl 1984]
- human SSADH is active in the reduced state but not in the oxidized state because of disulfide bonding between Cys340 and Cys342 residues. Oxidation induces a large conformational change in the dynamic catalytic loop that consists of 11 residues, including the two cysteines that connect helix alpha8 and strand beta13. As a result, the loop blocks both substrate succinate semialdehyde and cofactor NAD+ binding. Human SSADH activity is regulated by redox-switch modulation, which depends on reversible intra-disulfide binding to the dynamic catalytic loop. Simulations, and protein transformation and configuration modelling to explain the dynamic redox modulation, method optimization, detailed overview; Homo sapiens [Tamazian 2015]
- x * 50000, SDS-PAGE; Rattus norvegicus [Murphy 2003]
- x * 53000, SDS-PAGE; Arabidopsis sp. [Busch 1999]
- x * 54430, MALDI-MS; Rattus norvegicus [Murphy 2003]
- x * 61000 + x * 63000, SDS-PAGE; Homo sapiens [Ryzlak 1988]
- x * 98200, SDS-PAGE; Drosophila melanogaster [Rothacker 2008a]
- dimer (2 * 56000, SDS-PAGE); Lumbricus rubellus [Koh 1994]
- dimer (2 * 68000, SDS-PAGE); Rattus norvegicus [Cash 1977]
- dimer (2 * 69000, SDS-PAGE); Homo sapiens [Cash 1978]
- homotetramer; Mus musculus [Kim 2011]
- homotetramer (4 * 44000, SDS-PAGE); Aspergillus niger [Kumar 2015]
- homotetramer (4 * 58000); Homo sapiens [Kim 2011]
- homotrimer (3 * 50000, SDS-PAGE); Saccharolobus solfataricus [Esser 2013]
- homotrimer (3 * 51500, calculated from sequence); Saccharolobus solfataricus [Esser 2013]
- tetramer (4 * 35000, SDS-PAGE); Solanum tuberosum [Satya Narayan 1989]
- tetramer (4 * 41000, SDS-PAGE); Sus scrofa [Blaner 1980]
- tetramer (4 * 52000, gel-filtration); Homo sapiens [Kang 2005]
- tetramer (4 * 55000, gel-filtration, SDS-PAGE); Azospirillum brasilense [Watanabe 2006]
- tetramer (4 * 60000, SDS-PAGE); Hordeum vulgare subsp. vulgare [Yamaura 1988]
- trimer (3 * 54500, SDS-PAGE); Pseudomonas sp. [Rosemblatt 1973]

Molecular weight:
- 120000 Da (gel filtration); Lumbricus rubellus [Koh 1994]
- 130000 Da (gel filtration); Triticum turgidum subsp. durum [Galleschi 1978]
- 140000 Da (gel filtration); Rattus norvegicus [Cash 1977]
- 145000 Da (gel filtration); Solanum tuberosum, Homo sapiens [Satya Narayan 1989, Cash 1978]
- 150000 Da (gel filtration); Euglena gracilis [Tokunaga 1976]
- 157000 Da (gel filtration); Saccharolobus solfataricus [Esser 2013]
- 160000 Da (native enzyme, gel filtration); Aspergillus niger [Kumar 2015]
- 160000 Da (non-denaturing PAGE, gel filtration); Sus scrofa [Blaner 1980]
- 164000 Da (gel filtration); Pseudomonas sp. [Rosemblatt 1973]
- 191000 Da; Homo sapiens [Kim 2011]
- 200000 Da (gel filtration); Homo sapiens [Ryzlak 1988]
- 220000 Da (gel-filtration); Azospirillum brasilense [Watanabe 2006]
- 225000 Da (gel filtration); Hordeum vulgare subsp. vulgare [Yamaura 1988]
- 232000-245000 Da (non-denaturing PAGE); Homo sapiens [Ryzlak 1988]
- 35000 Da (4 * 35000, SDS-PAGE); Solanum tuberosum [Satya Narayan 1989]
- 41000 Da (4 * 41000, SDS-PAGE); Sus scrofa [Blaner 1980]
- 50000 Da (3 * 50000, SDS-PAGE); Saccharolobus solfataricus [Esser 2013]
- 50000 Da (YneI protein); Escherichia coli [Fuhrer 2007]
- 50000 Da (x * 50000, SDS-PAGE); Rattus norvegicus [Murphy 2003]
- 51500 Da (3 * 51500, calculated from sequence); Saccharolobus solfataricus [Esser 2013]
- 52000 Da (4 * 52000, gel-filtration); Homo sapiens [Kang 2005]
- 52000 Da (deduced protein without the mitochondria import sequence); Lucilia cuprina [Rothacker 2008b]
- 52000 Da (gel filtration); Klebsiella pneumoniae [Ferrer 1988]
- 52100 Da (deduced protein without the mitochondria import sequence); Ctenocephalides felis [Rothacker 2008b]
- 52230 Da (calculated from sequence, SDS-PAGE); Homo sapiens [Kang 2005]
- 53000 Da (x * 53000, SDS-PAGE); Arabidopsis sp. [Busch 1999]
- 54430 Da (x * 54430, MALDI-MS); Rattus norvegicus [Murphy 2003]
- 54500 Da (3 * 54500, SDS-PAGE); Pseudomonas sp. [Rosemblatt 1973]
- 55000 Da (SDS-PAGE); Azospirillum brasilense [Watanabe 2006]
- 55400 Da (deduced protein with the mitochondria import sequence); Ctenocephalides felis, Lucilia cuprina [Rothacker 2008b]
- 56000 Da (2 * 56000, SDS-PAGE); Lumbricus rubellus [Koh 1994]
- 58000 Da (4 * 58000); Homo sapiens [Kim 2011]
- 60000 Da (4 * 60000, SDS-PAGE); Hordeum vulgare subsp. vulgare [Yamaura 1988]
- 61000 Da (x * 61000 + x * 63000, SDS-PAGE); Homo sapiens [Ryzlak 1988]
- 63000 Da (x * 61000 + x * 63000, SDS-PAGE); Homo sapiens [Ryzlak 1988]
- 68000 Da (2 * 68000, SDS-PAGE); Rattus norvegicus [Cash 1977]
- 69000 Da (2 * 69000, SDS-PAGE); Homo sapiens [Cash 1978]
- 98000 Da (SDS-PAGE); Rhipicephalus microplus, Mus musculus [Rothacker 2008c]
- 98200 Da (x * 98200, SDS-PAGE); Drosophila melanogaster [Rothacker 2008a]

pH optimum:
- 10.5 (activity with succinate semialdehyde and 3-aminopropanal); Pseudomonas sp. [Callewaert 1973]
- 6.5 (assay at); Saccharolobus solfataricus [Esser 2013]
- 8; Lucilia cuprina [Rothacker 2008b]
- 8-9.5; Sus scrofa [Blaner 1979]
- 8.5; Rattus norvegicus, Homo sapiens [Rivett 1981, Kang 2005]
- 8.6; Homo sapiens, Rattus norvegicus [Cash 1978, Cash 1977]
- 8.6 (assay at); Homo sapiens [Puettmann 2013]
- 8.7; Euglena gracilis [Tokunaga 1976]
- 8.7-9.1; Platyrrhini [Albers 1961]
- 9; Solanum tuberosum, Hordeum vulgare subsp. vulgare, Triticum turgidum subsp. durum, Escherichia coli K-12 [Satya Narayan 1989, Yamaura 1988, Galleschi 1978, Cozzani 1980]
- 9-10; Aspergillus niger [Kumar 2015]
- 9-9.5; Arabidopsis sp. [Busch 1999]
- 9.5; Homo sapiens, Triticum turgidum subsp. durum, Lumbricus rubellus [Ryzlak 1988, Galleschi 1983, Koh 1994]

pH range:
- 6-8.5 (at pH 8.5 MalE-DmSSADH is 10fold more active than at pH 6.0); Drosophila melanogaster [Rothacker 2008a]
- 7-10 (about 50% of maximal activity at pH 7.0 and at pH 10.0); Rattus norvegicus [Cash 1977]
- 7-10 (pH 7.0: about 40% of maximal activity, pH 10.0: about 35% of maximal activity); Rattus norvegicus [Rivett 1981]
- 8-10 (pH 8.0: about 40% of maximal activity, pH 10.0: about 55% of maximal activity); Triticum turgidum subsp. durum [Galleschi 1978]
- 8-9; Ctenocephalides felis [Rothacker 2008b]
- 8-9 (at least 80% of its optimal activity); Homo sapiens [Kang 2005]
- 8.5-10 (pH 8.5: about 45% of maximal activity, pH 10.0: about 70% of maximal activity); Lumbricus rubellus [Koh 1994]
- 8.7-10.5 (pH 8.7: about 50% of maximal activity, pH 10.5: about 75% of maximal activity); Triticum turgidum subsp. durum [Galleschi 1983]

Temperature optimum:
- 22 °C (optimal expression of pMalc2x-DmSSADH in Escherichia coli TB1); Drosophila melanogaster [Rothacker 2008a]
- 30-35 °C; Aspergillus niger [Kumar 2015]
- 35-45 °C; Euglena gracilis [Tokunaga 1976]
- 37 °C (assay at); Escherichia coli K-12, Homo sapiens [Cozzani 1980, Puettmann 2013]
- 42 °C; Hordeum vulgare subsp. vulgare [Yamaura 1988]
- 70 °C (assay at); Saccharolobus solfataricus [Esser 2013]

pI:
- 7.66 (computer prediction); Homo sapiens [Kang 2005]

pH stability:
- 5 (18°C, 1 h, about 20% loss of activity); Triticum turgidum subsp. durum [Galleschi 1978]
- 6-8.2 (with wild type enzyme, similar activity is observed with pH 7.4 and 8.2, only 10% of the pH 7.4 activity is observed when the pH is reduced to pH 6.0, substitution with a lysine removes the pH sensitivity whereas the R166H mutant enzyme has higher activity at pH 6.0 than at pH 8.0); Rattus norvegicus [Swenby 2009]
- 6-9 (18°C, 1 h, stable); Triticum turgidum subsp. durum [Galleschi 1978]
- 7-9 (4°C, 18 h, stable); Hordeum vulgare subsp. vulgare [Yamaura 1988]
- 8 (rapid decrease in stability above); Escherichia coli K-12 [Cozzani 1980]

Thermal stability:
- 18 °C (14 h, 93% residual activity); Escherichia coli K-12 [Cozzani 1980]
- 37 °C (14 h, 92% residual activity); Escherichia coli K-12 [Cozzani 1980]
- 40 °C (pH 8.9, 10 min, stable); Hordeum vulgare subsp. vulgare [Yamaura 1988]
- 40 °C (stable up to); Triticum turgidum subsp. durum [Galleschi 1978]
- 50 °C (pH 7.4, 8 min, complete inactivation. Mercaptoethanol stabilizes for 20 min or longer); Platyrrhini [Albers 1961]
- 60 °C (stable up to); Euglena gracilis [Tokunaga 1976]

Stability:
- denaturation by sodium lauryl sulfate; Platyrrhini [Albers 1961]
- freezing in absence of glycerol results in inactivation; Solanum tuberosum [Satya Narayan 1989]
- NAD+ and mercaptoethanol effectively protect from auto-oxidation. NAD+ does not prevent auto-oxidation in presence of urea; Platyrrhini [Albers 1961]

Storage:
- -15°C, 14 h, 95% residual activity; Escherichia coli K-12 [Cozzani 1980]
- -20°C, 20 mM sodium diphosphate buffer, pH 7.2, 14 mM 2-mercaptoethanol, 25% v/v glycerol, 2-3 months, retains 80-85% of the activity; Solanum tuberosum [Satya Narayan 1989]
- -20°C, in presence of 10% v/v glycerol, stable for several months; Rattus norvegicus [Rivett 1981]
- -20°C, purified native enzyme, 100 mM diphosphate, pH 8.0, 14 mM 2-mercaptoethanol, 20% glycerol, loss of 50% activity witin 5 days; Aspergillus niger [Kumar 2015]
- 0-2°C, 24 h, 50% loss of activity; Solanum tuberosum [Satya Narayan 1989]
- 0°C, 100 mM sodium phosphate, pH 8.5, 1mM DTT, 43% glycerol, 3 years; Drosophila melanogaster [Rothacker 2008a]
- 18°C, 14 h, 93% residual activity; Escherichia coli K-12 [Cozzani 1980]
- 5°C, unstable unless 30% glycerol is added; Euglena gracilis [Tokunaga 1976]

Oxidation stability:
- when reduced wild type SSADH is treated with hydrogen peroxide, the protein is almost completely inactivated and recovers its activity when the environment is switched back to a reduced state; Mus musculus [Kim 2011]
- when reduced wild type SSADH is treated with hydrogen peroxide, the protein is almost completely inactivated and recovers its activity when the environment was switched back to a reduced state; Homo sapiens [Kim 2011]

Cloning:
- expressed in Escherichia coli M15 cells; Rhipicephalus microplus, Mus musculus [Rothacker 2008c]
- expressed in Escherichia coli Rosetta 2 (DE3) cells; Rattus norvegicus [Swenby 2009]
- expression in Escherichia coli; Saccharolobus solfataricus [Esser 2013]
- expression in Escherichia coli as His-tag fusion protein; Azospirillum brasilense, Homo sapiens [Watanabe 2006, Kang 2005]
- expression of mutant enzymes is expressed after transfection of HEK293 cells; Homo sapiens [Akaboshi 2003]
- gene ALDH5A1, screening and genotyping, DNA and amino acid sequence determination and analysis; Homo sapiens [Puettmann 2013]
- into vectors pQE30 and into pMalc2x. Expression in Escherichia coli strains M15 and TB1; Ctenocephalides felis, Lucilia cuprina [Rothacker 2008b]
- overexpressed as His-tagged YneI; Escherichia coli [Fuhrer 2007]
- PCR product cloned into pCR2.1-Topo. Open reading frame ligated into vector QE30. Overexpressed in Escherichia coli M15. Subcloned into pMALc2x and expressed in Escherichia coli TB1; Drosophila melanogaster [Rothacker 2008a]
- transfection of HEK 293 cells; Homo sapiens [Blasi 2002]

Purification:
- 2 isoenzymes; Homo sapiens [Cash 1978]
- by Ni2+-NTA agarose chromatography; Drosophila melanogaster [Rothacker 2008a]
- His-tagged YneI dehydrogenase purified from cell extracts with HiTrap affinity columns; Escherichia coli [Fuhrer 2007]
- native enzyme 9fold from mycelia by ammonium sulfate fractionation, hydrophobic interaction and anion exchange chromatography; Aspergillus niger [Kumar 2015]
- Ni-affinity chromatography; Azospirillum brasilense, Homo sapiens [Watanabe 2006, Kang 2005]
- Ni2+-NTA agarose column chromatography; Rhipicephalus microplus, Mus musculus [Rothacker 2008c]

Application:
- genomic copy of the SSADH gene contains two introns. Multiple SSADH gene copies are present in the genome; Lucilia cuprina [Rothacker 2008b]
- genomic copy of the SSADH gene is devoid of introns. Multiple SSADH gene copies are present in the genome; Ctenocephalides felis [Rothacker 2008b]
- in the world population, the c.538C variant of SSADH is proceeding to replace the ancestral c.538T, shared with primates. A significant correlation between the frequencies of the derived alleles in SSADH and microcephalin, which show concerted changes worldwide and, at least in Asian populations, also on a restricted geographical scale; Homo sapiens [Leone 2007]
- yneI, responsible for NAD+/NADP+-dependent SSADH activity, plays a unique physiological role in the general nitrogen metabolism of Escherichia coli. The yneI gene has an important, but not essential, role during growth on arginine and probably has an essential function during growth on putrescine as the nitrogen source. The yneI-encoded activity functions primarily as a valve to prevent toxic accumulation of succinate semialdehyde; Escherichia coli [Fuhrer 2007]
- medicine (GABA oxidation and SSADH activity might be additional therapeutic targets in gliomas/glioblastomas); Homo sapiens [Hujber 2018]
- medicine (SSADH (Aldh5a1) deficiency is a rare autosomal recessive disease. Hippocampal and cortical dysfunction in Aldh5a1-/- brain, but no evidence that accumulating key metabolites of SSADH deficiency directly induce impairment of energy metabolism); Mus musculus [Sauer 2007]
- medicine (succinic semialdehyde dehydrogenase deficient patients show widespread reduction in benzodiazepine receptor binding on [(11)C]-flumazenil-positron emission tomography); Homo sapiens [Pearl 2009b]

Names used:
- aldehyde dehydrogenase 5a1; Mus musculus, Homo sapiens [Jansen 2008, Malaspina 2009, Kim 2011]
- ALDH5A; Rattus norvegicus [Swenby 2009]
- ALDH5A1; Homo sapiens, Mus musculus [Lorenz 2006, Marchitti 2007, Sauer 2007, Jansen 2008, Malaspina 2009, Kim 2011, Puettmann 2013]
- alphaKGSA dehydrogenase; Azospirillum brasilense [Watanabe 2006]
- SSADH; Homo sapiens, Rattus norvegicus, Pongo pygmaeus pygmaeus, Pan troglodytes, Pan paniscus, Hylobates lar, Gorilla gorilla, Pongo abelii, Drosophila melanogaster, Ctenocephalides felis, Lucilia cuprina, Escherichia coli, Mus musculus, Rhipicephalus microplus, Arabidopsis thaliana, Aspergillus niger [Akaboshi 2003, Murphy 2003, Blasi 2002, Blasi 2006, Lorenz 2006, Kang 2005, Leone 2007, Rothacker 2008a, Rothacker 2008b, Fuhrer 2007, Sauer 2007, Jansen 2008, Knerr 2008, Stewart 2008, Nylen 2008, Malaspina 2009, Pearl 2009a, Kratz 2009, Di Rosa 2009, Rothacker 2008c, Pearl 2009b, Ludewig 2008, Langendorf 2010, Kim 2011, Puettmann 2013]
- SSADH; further papers [Kumar 2015, Hujber 2018, Brown 2019]
- SSADH-I; Saccharolobus solfataricus [Esser 2013]
- SSADH/ALDH5A1; Rattus norvegicus [Nguyen 2003]
- SSALDH; Azospirillum brasilense [Watanabe 2006]
- SSO1629 (ordered locus name); Saccharolobus solfataricus [Esser 2013]
- succinate semialdehyde dehydrogenase; Homo sapiens, Escherichia coli, Mus musculus [Akaboshi 2003, Fuhrer 2007, Jansen 2008, Malaspina 2009, Di Rosa 2009]
- succinic semialdehyde dehydrogenase; Rattus norvegicus, Homo sapiens, Pongo pygmaeus pygmaeus, Pan troglodytes, Pan paniscus, Hylobates lar, Gorilla gorilla, Pongo abelii, Drosophila melanogaster, Ctenocephalides felis, Lucilia cuprina, Mus musculus, Rhipicephalus microplus, Arabidopsis thaliana, Aspergillus niger [Nguyen 2003, Blasi 2006, Lorenz 2006, Kang 2005, Leone 2007, Rothacker 2008a, Rothacker 2008b, Sauer 2007, Swenby 2009, Knerr 2008, Stewart 2008, Nylen 2008, Pearl 2009a, Kratz 2009, Rothacker 2008c, Pearl 2009b, Ludewig 2008, Langendorf 2010, Kim 2011, Puettmann 2013, Kumar 2015, Tamazian 2015, Brown 2019]
- YneI dehydrogenase; Escherichia coli [Fuhrer 2007]

References:
[Tokunaga 1976] Tokunaga, M.; Nakano, Y.; Kitaoka, S. Separation and properties of the NAD-linked and NADP-linked isozymes of succinic semialdehyde dehydrogenase in Euglena gracilis z (1976), Biochim. Biophys. Acta, 429, 55-62.
[Satya Narayan 1989] Satya Narayan, V.; Madhusudanan Nair, P. Potato tuber succinate semialdehyde dehydrogenase: purification and characterization (1989), Arch. Biochem. Biophys., 275, 469-477.
[Yamaura 1988] Yamaura, I.; Matsumoto, T.; Funatsu, M.; Shinohara, T. Purification and some properties of succinic semialdehyde dehydrogenase from barley seeds (1988), Agric. Biol. Chem., 52, 2929-2930.
[Ryzlak 1988] Ryzlak, M.T.; Pietruszko, R. Human brain high Km aldehyde dehydrogenase: purification, characterization, and identification as NAD+-dependent succinic semialdehyde dehydrogenase (1988), Arch. Biochem. Biophys., 266, 386-396.
[Ferrer 1988] Ferrer, E.; Cooper, R.A. a single succinic semialdehyde dehydrogenase is involved in 4-hydroxyphenylacetate and 4-aminobutyrate catabolism in Klebsiella pneumoniae M5a1 (1988), FEMS Microbiol. Lett., 52, 161-164.
[Hearl 1984] Hearl, W.G.; Churchich, J.E. Interactions between 4-aminobutyrate aminotransferase and succinic semialdehyde dehydrogenase, two mitochondrial enzymes (1984), J. Biol. Chem., 259, 11459-11463.
[Galleschi 1983] Galleschi, L.; Nocchi, C.; Floris, C.; Bedini, G.; Anguillesi, M.C.; Grilli, I. Succinic semialdehyde dehydrogenase in higher plants: purification and properties of the enzyme from Triticum durum embryos (1983), Biochem. Physiol. Pflanz., 178, 645-651.
[Rivett 1981] Rivett, A.J.; Tipton, K.F. Kinetic studies with rat-brain succinic-semialdehyde dehydrogenase (1981), Eur. J. Biochem., 117, 187-193.
[Blaner 1980] Blaner, W.S.; Churchich, J.E. The binding of NADH to succinic semialdehyde dehydrogenase (1980), Eur. J. Biochem., 109, 431-437.
[Blaner 1979] Blaner, W.S.; Churchich, J. Succinic semialdehyde dehydrogenase. Reactivity of lysyl residues (1979), J. Biol. Chem., 254, 1794-1798.
[Galleschi 1978] Galleschi, L.; Tozzi, M.G.; Cozzani, I.; Floris, C. Succinic semialdehyde dehydrogenase of wheat grain (1978), Planta, 142, 175-180.
[Cash 1978] Cash, C.D.; Maitre, M.; Ossola, L.; Mandel, P. Purification and properties of two succinate semialdehyde dehydrogenases from human brain (1978), Biochim. Biophys. Acta, 524, 26-36.
[Cash 1977] Cash, C.; Ciesielski, L.; Maitre, M.; Mandel, P. Purification and properties of rat brain succinic semialdehyde dehydrogenase (1977), Biochimie, 59, 257-268.
[Callewaert 1973] Callewaert, D.M.; Rosemblatt, M.S.; Suzuki, K.; Tchen, T.T. Succinic semialdehyde dehydrogenase from a Pseudomonas species. I. Purification and chemical properties (1973), J. Biol. Chem., 248, 6009-6013.
[Rosemblatt 1973] Rosemblatt, M.S.; Callewaert, D.M.; Tchen, T.T. Succinic semialdehyde dehydrogenase from a Pseudomonas species. II. Physical and immunochemical properties of the enzyme (1973), J. Biol. Chem., 248, 6014-6018.
[Albers 1961] Albers, R.W.; Koval, G.J. Succinic semialdehyde dehydrogenase: purification and properties of the enzyme from monkey brain (1961), Biochim. Biophys. Acta, 52, 29-35.
[Koh 1994] Koh, Y.S.; Joo, C.N.; Choi, S.Y.; Kim, D.S. Purification and properties of succinic semialdehyde dehydrogenase from Lumbricus rubellus (1994), Korean Biochem. J., 27, 75-79.
[Busch 1999] Busch, K.B.; Fromm, H. Plant succinic semialdehyde dehydrogenase. Cloning, purification, localization in mitochondria, and regulation by adenine nucleotides (1999), Plant Physiol., 121, 589-597.
[Nguyen 2003] Nguyen, E.; Picklo, M.J., Sr. Inhibition of succinic semialdehyde dehydrogenase activity by alkenal products of lipid peroxidation (2003), Biochim. Biophys. Acta, 1637, 107-112.
[Akaboshi 2003] Akaboshi, S.; Hogema, B.M.; Novelletto, A.; Malaspina, P.; Salomons, G.S.; Maropoulos, G.D.; Jakobs, C.; Grompe, M.; Gibson, K.M. Mutational spectrum of the succinate semialdehyde dehydrogenase (ALDH5A1) gene and functional analysis of 27 novel disease-causing mutations in patients with SSADH deficiency (2003), Hum. Mutat., 22, 442-450.
[Murphy 2003] Murphy, T.C.; Amarnath, V.; Gibson, K.M.; Picklo, M.J., Sr. Oxidation of 4-hydroxy-2-nonenal by succinic semialdehyde dehydrogenase (ALDH5A) (2003), J. Neurochem., 86, 298-305.
[Blasi 2002] Blasi, P.; Boyl, P.P.; Ledda, M.; Novelletto, A.; Gibson, K.M.; Jakobs, C.; Hogema, B.; Akaboshi, S.; Loreni, F.; Malaspina, P. Structure of human succinic semialdehyde dehydrogenase gene: identification of promoter region and alternatively processed isoforms (2002), Mol. Genet. Metab., 76, 348-362.
[Watanabe 2006] Watanabe, S.; Kodaki, T.; Makino, K. A novel alpha-ketoglutaric semialdehyde dehydrogenase: evolutionary insight into an alternative pathway of bacterial L-arabinose metabolism (2006), J. Biol. Chem., 281, 28876-28888.
[Blasi 2006] Blasi, P.; Palmerio, F.; Aiello, A.; Rocchi, M.; Malaspina, P.; Novelletto, A. SSADH variation in primates: intra- and interspecific data on a gene with a potential role in human cognitive functions (2006), J. Mol. Evol., 63, 54-68.
[Lorenz 2006] Lorenz, S.; Heils, A.; Taylor, K.P.; Gehrmann, A.; Muhle, H.; Gresch, M.; Becker, T.; Tauer, U.; Stephani, U.; Sander, T. Candidate gene analysis of the succinic semialdehyde dehydrogenase gene (ALDH5A1) in patients with idiopathic generalized epilepsy and photosensitivity (2006), Neurosci. Lett., 397, 234-239.
[Kang 2005] Kang, J.H.; Park, Y.B.; Huh, T.L.; Lee, W.H.; Choi, M.S.; Kwon, O.S. High-level expression and characterization of the recombinant enzyme, and tissue distribution of human succinic semialdehyde dehydrogenase (2005), Protein Expr. Purif., 44, 16-22.
[Marchitti 2007] Marchitti, S.A.; Deitrich, R.A.; Vasiliou, V. Neurotoxicity and metabolism of the catecholamine-derived 3,4-dihydroxyphenylacetaldehyde and 3,4-dihydroxyphenylglycolaldehyde: the role of aldehyde dehydrogenase (2007), Pharmacol. Rev., 59, 125-150.
[Leone 2007] Leone, O.; Blasi, P.; Palmerio, F.; Kozlov, A.I.; Malaspina, P.; Novelletto, A. A human derived SSADH coding variant is replacing the ancestral allele shared with primates (2007), Ann. Hum. Biol., 33, 593-603.
[Rothacker 2008a] Rothacker, B.; Ilg, T. Functional characterization of a Drosophila melanogaster succinic semialdehyde dehydrogenase and a non-specific aldehyde dehydrogenase (2008), Insect Biochem. Mol. Biol., 38, 354-366.
[Rothacker 2008b] Rothacker, B.; Werr, M.; Ilg, T. Molecular cloning, partial genomic structure and functional characterization of succinic semialdehyde dehydrogenase genes from the parasitic insects Lucilia cuprina and Ctenocephalides felis (2008), Insect Mol. Biol., 17, 279-291.
[Fuhrer 2007] Fuhrer, T.; Chen, L.; Sauer, U.; Vitkup, D. Computational prediction and experimental verification of the gene encoding the NAD+/NADP+-dependent succinate semialdehyde dehydrogenase in Escherichia coli (2007), J. Bacteriol., 189, 8073-8078.
[Sauer 2007] Sauer, S.W.; Koelker, S.; Hoffmann, G.F.; Ten Brink, H.J.; Jakobs, C.; Gibson, K.M.; Okun, J.G. Enzymatic and metabolic evidence for a region specific mitochondrial dysfunction in brains of murine succinic semialdehyde dehydrogenase deficiency (Aldh5a1-/- mice) (2007), Neurochem. Int., 50, 653-659.
[Jansen 2008] Jansen, E.E.; Struys, E.; Jakobs, C.; Hager, E.; Snead, O.C.; Gibson, K.M. Neurotransmitter alterations in embryonic succinate semialdehyde dehydrogenase (SSADH) deficiency suggest a heightened excitatory state during development (2008), BMC Dev. Biol., 8, 112.
[Swenby 2009] Swenby, N.P.; Picklo, M.J. The conserved R166 residue of ALDH5A (succinic semialdehyde dehydrogenase) has multiple functional roles (2009), Chem. Biol. Interact., 178, 70-74.
[Knerr 2008] Knerr, I.; Gibson, K.M.; Jakobs, C.; Pearl, P.L. Neuropsychiatric morbidity in adolescent and adult succinic semialdehyde dehydrogenase deficiency patients (2008), CNS Spectr., 13, 598-605.
[Stewart 2008] Stewart, L.S.; Nylen, K.J.; Persinger, M.A.; Cortez, M.A.; Gibson, K.M.; Snead, O.C. Circadian distribution of generalized tonic-clonic seizures associated with murine succinic semialdehyde dehydrogenase deficiency, a disorder of GABA metabolism (2008), Epilepsy Behav., 13, 290-294.
[Nylen 2008] Nylen, K.; Velazquez, J.L.; Likhodii, S.S.; Cortez, M.A.; Shen, L.; Leshchenko, Y.; Adeli, K.; Gibson, K.M.; Burnham, W.M.; Snead, O.C. A ketogenic diet rescues the murine succinic semialdehyde dehydrogenase deficient phenotype (2008), Exp. Neurol., 210, 449-457.
[Malaspina 2009] Malaspina, P.; Picklo, M.J.; Jakobs, C.; Snead, O.C.; Gibson, K.M. Comparative genomics of aldehyde dehydrogenase 5a1 (succinate semialdehyde dehydrogenase) and accumulation of gamma-hydroxybutyrate associated with its deficiency (2009), Hum. Genomics, 3, 106-120.
[Pearl 2009a] Pearl, P.L.; Gibson, K.M.; Cortez, M.A.; Wu, Y.; Carter Snead, O.; Knerr, I.; Forester, K.; Pettiford, J.M.; Jakobs, C.; Theodore, W.H. Succinic semialdehyde dehydrogenase deficiency: lessons from mice and men (2009), J. Inherit. Metab. Dis., 32, 343-352.
[Kratz 2009] Kratz, S.V. Sensory integration intervention: historical concepts, treatment strategies and clinical experiences in three patients with succinic semialdehyde dehydrogenase (SSADH) deficiency (2009), J. Inherit. Metab. Dis., 32, 353-360.
[Di Rosa 2009] Di Rosa, G.; Malaspina, P.; Blasi, P.; Dionisi-Vici, C.; Rizzo, C.; Tortorella, G.; Crutchfield, S.R.; Gibson, K.M. Visual evoked potentials in succinate semialdehyde dehydrogenase (SSADH) deficiency (2009), J. Inherit. Metab. Dis., 32, S201-S205.
[Rothacker 2008c] Rothacker, B.; Werr, M.; Ilg, T. Succinic semialdehyde dehydrogenase from the parasitic cattle tick Rhipicephalus microplus: gene identification, biochemical characterization and comparison with the mouse ortholog (2008), Mol. Biochem. Parasitol., 161, 32-43.
[Pearl 2009b] Pearl, P.L.; Gibson, K.M.; Quezado, Z.; Dustin, I.; Taylor, J.; Trzcinski, S.; Schreiber, J.; Forester, K.; Reeves-Tyer, P.; Liew, C.; Shamim, S.; Herscovitch, P.; Carson, R.; Butman, J.; Jakobs, C.; Theodore, W. Decreased GABA-A binding on FMZ-PET in succinic semialdehyde dehydrogenase deficiency (2009), Neurology, 73, 423-429.
[Ludewig 2008] Ludewig, F.; Hueser, A.; Fromm, H.; Beauclair, L.; Bouche, N. Mutants of GABA transaminase (POP2) suppress the severe phenotype of succinic semialdehyde dehydrogenase (ssadh) mutants in Arabidopsis (2008), PLoS ONE, 3, e3383.
[Cozzani 1980] Cozzani, I.; Fazio, A.M.; Felici, E.; Barletta, G. Separation and characterization of NAD- and NADP-specific succinate-semialdehyde dehydrogenase from Escherichia coli K-12 3300 (1980), Biochim. Biophys. Acta, 613, 309-317.
[Langendorf 2010] Langendorf, C.G.; Key, T.L.; Fenalti, G.; Kan, W.T.; Buckle, A.M.; Caradoc-Davies, T.; Tuck, K.L.; Law, R.H.; Whisstock, J.C. The X-ray crystal structure of Escherichia coli succinic semialdehyde dehydrogenase; structural insights into NADP+/enzyme interactions (2010), PLoS One, 5, e9280.
[Kim 2011] Kim, K.J.; Pearl, P.; Jensen, K.; Snead, O.C.; Malaspina, P.; Jakobs, C.; Gibson, K.M. Succinic semialdehyde dehydrogenase (SSADH): biochemical-molecular-clinical disease mechanisms, redox regulation and functional significance (2011), Antioxid. Redox Signal., 15, 691-718.
[Esser 2013] Esser, D.; Kouril, T.; Talfournier, F.; Polkowska, J.; Schrader, T.; Bräsen, C.; Siebers, B. Unraveling the function of paralogs of the aldehyde dehydrogenase super family from Sulfolobus solfataricus (2013), Extremophiles, 17, 205-216.
[Puettmann 2013] Puettmann, L.; Stehr, H.; Garshasbi, M.; Hu, H.; Kahrizi, K.; Lipkowitz, B.; Jamali, P.; Tzschach, A.; Najmabadi, H.; Ropers, H.H.; Musante, L.; Kuss, A.W. A novel ALDH5A1 mutation is associated with succinic semialdehyde dehydrogenase deficiency and severe intellectual disability in an Iranian family (2013), Am. J. Med. Genet. A, 161A, 1915-1922 .
[Kumar 2015] Kumar, S.; Kumar, S.; Punekar, N.S. Characterization of succinic semialdehyde dehydrogenase from Aspergillus niger (2015), Indian J. Exp. Biol., 53, 67-74 .
[Tamazian 2015] Tamazian, G.; Ho Chang, J.; Knyazev, S.; Stepanov, E.; Kim, K.J.; Porozov, Y. Modeling conformational redox-switch modulation of human succinic semialdehyde dehydrogenase (2015), Proteins, 83, 2217-2229 .
[Hujber 2018] Hujber, Z.; Horvath, G.; Petoevari, G.; Krencz, I.; Danko, T.; Meszaros, K.; Rajnai, H.; Szoboszlai, N.; Leenders, W.P.J.; Jeney, A.; Tretter, L.; Sebestyen, A. GABA, glutamine, glutamate oxidation and succinic semialdehyde dehydrogenase expression in human gliomas (2018), J. Exp. Clin. Cancer Res., 37, 271 .
[Brown 2019] Brown, M.N.; Walters, D.C.; Schmidt, M.A.; Hill, J.; McConnell, A.; Jansen, E.E.W.; Salomons, G.S.; Arning, E.; Bottiglieri, T.; Gibson, K.M.; Roullet, J.B. Maternal glutamine supplementation in murine succinic semialdehyde dehydrogenase deficiency, a disorder of gamma-aminobutyric acid metabolism (2019), J. Inherit. Metab. Dis., 42, 1030-1039 .